Text mining of the figure suggests these Homo sapiens genes: ACACA, LIPE, SMARCE1, HSP90AB1, POLA1, TGM2, RAB3A, RBL1, AHR, CP, PRKACB, PPM1E, ALDH1A1, SMARCA4, CHEK2, MCM7, PFKFB2, CDKN1B, CDK4, DHFR, CDK2, NCOA7, CACNA2D1, SNCA, MAOB, STXBP1, GCH1, FASN, PAK1, CLU, GC, RRAS2, CAMK2B, CPLX2, FGA, SYT7, LPL, APOE, TRH, RAB3B, CADM1, APOA1, EFNB1, SYT13, PDE3B, STXBP2, VAMP2, HSPA8, PKLR

Caption: Ingenuity pathway analysis canonical pathway annotation of differentially expressed genes/proteins that are involved in the A, AMPK (adenosine monophosphate–activated protein kinase) signaling; B, Thyroid hormone receptor (TR)/retinoid X receptor (RXR) and Farnesoid X receptor (FXR)/RXR signaling; C, Aryl hydrocarbon receptor (AhR) signaling; and D, neuronal-related signaling. Red-filled and green-filled shapes mark increased and decreased expression, respectively. Oval shape represents transcription regulator; diamond represents enzyme; triangle represents phosphatase; upside down triangle represents kinase; dotted rectangle represents ion channel; trapezoid represents transporter; circle represents others.
Paper: Transcriptomic and Quantitative Proteomic Profiling Reveals Signaling Pathways Critical for Pancreatic Islet Maturation. Yu-Chin Lien, et al. Endocrinology. 2020 Dec;161(12):bqaa187. PMC7668240, F3
Pathway figure: Transcriptomic and Quantitative Proteomic Profiling Reveals Signaling Pathways Critical for Pancreatic Islet Maturation
